Left side:
- (R)-lipoate (outside): CHEBI:83088; formula C8H13O2S2, charge -1; SMILES O=C([O-])CCCC[C@@H]1CCSS1
- 2 x Na(+) [sodium(1+)] (outside): CHEBI:29101; formula Na, charge 1; SMILES [Na+]
Right side:
- (R)-lipoate (inside): CHEBI:83088; formula C8H13O2S2, charge -1; SMILES O=C([O-])CCCC[C@@H]1CCSS1
- 2 x Na(+) [sodium(1+)] (inside): CHEBI:29101; formula Na, charge 1; SMILES [Na+]
Reaction SMILES (left to right): O=C([O-])CCCC[C@@H]1CCSS1.[Na+].[Na+]>>O=C([O-])CCCC[C@@H]1CCSS1.[Na+].[Na+]
Status: approved, transport across a membrane, chemically balanced.

Enzymes curated in Swiss-Prot (4 proteins, 4 organisms):
- Homo sapiens (Human): SLC5A6, Sodium-dependent multivitamin transporter (Q9Y289; experimental; PMID:20980265, PMID:25971966)
- Mus musculus (Mouse): Slc5a6, Sodium-dependent multivitamin transporter (Q5U4D8; by similarity)
- Oryctolagus cuniculus (Rabbit): SLC5A6, Sodium-dependent multivitamin transporter (Q9XT77; by similarity)
- Rattus norvegicus (Rat): Slc5a6, Sodium-dependent multivitamin transporter (O70247; by similarity)

Literature: PMID:10329687

These participants make up RHEA:73379: (R)-lipoate(out) + 2 Na(+)(out) = (R)-lipoate(in) + 2 Na(+)(in)
